Curated chemical-gene interactions, Comparative Toxicogenomics Database
Organism: Peromyscus leucopus

Interactions in context:
- ACHE protein results in decreased susceptibility to the compound (PMID 3669600)

Compound: Dichlorvos (MeSH D004006)
